RHEA:20724: enoyl-CoA hydratase

Enzyme classification: EC 4.2.1.17, enoyl-CoA hydratase
Equation: a 4-saturated-(3S)-3-hydroxyacyl-CoA = a (3E)-enoyl-CoA + H2O
Left side:
- a 4-saturated-(3S)-3-hydroxyacyl-CoA [4-saturated-(3S)-hydroxyacyl-CoA(4−)]: CHEBI:137480; formula C25H37N7O18P3SR, charge -4; SMILES *C[C@H](O)CC(=O)SCCNC(=O)CCNC(=O)[C@H](O)C(C)(C)COP(=O)([O-])OP(=O)([O-])OC[C@H]1O[C@@H](n2cnc3c(N)ncnc32)[C@H](O)[C@@H]1OP(=O)([O-])[O-]
Right side:
- a (3E)-enoyl-CoA [trans-3-enoyl-CoA(4−)]: CHEBI:58521; formula C25H35N7O17P3SR, charge -4; SMILES [1*]/C=C/CC(=O)SCCNC(=O)CCNC(=O)[C@H](O)C(C)(C)COP(=O)([O-])OP(=O)([O-])OC[C@H]1O[C@@H](n2cnc3c(N)ncnc32)[C@H](O)[C@@H]1OP(=O)([O-])[O-]
- H2O [water]: CHEBI:15377; formula H2O, charge 0; SMILES O
Reaction SMILES (left to right): *C[C@H](O)CC(=O)SCCNC(=O)CCNC(=O)[C@H](O)C(C)(C)COP(=O)([O-])OP(=O)([O-])OC[C@H]1O[C@@H](N2C=NC3=C2N=CN=C3N)[C@H](O)[C@@H]1OP(=O)([O-])[O-]>>[1*]/C=C/CC(=O)SCCNC(=O)CCNC(=O)[C@H](O)C(C)(C)COP(=O)([O-])OP(=O)([O-])OC[C@H]1O[C@@H](N2C=NC3=C2N=CN=C3N)[C@H](O)[C@@H]1OP(=O)([O-])[O-].[H]O[H]
Status: approved, chemically balanced.
Gene Ontology function: GO:0004300 enoyl-CoA hydratase activity
Cross-references: KEGG R07314

Enzymes curated in Swiss-Prot (250 proteins, 154 organisms):
- Amycolatopsis orientalis (Nocardia orientalis): dpgB, Enoyl-CoA-hydratase (G4V4T5; experimental; PMID:11752437); dpgD, Enoyl-CoA-hydratase (G4V4T7; experimental; PMID:11752437)
- Arabidopsis thaliana (Mouse-ear cress): At4g16800, Probable enoyl-CoA hydratase 2, mitochondrial (F4JML5; curator inference); ECHIA, Probable enoyl-CoA hydratase 1, peroxisomal (Q6NL24; curator inference); MFP2, Peroxisomal fatty acid beta-oxidation multifunctional protein MFP2 (Q9ZPI5; experimental; PMID:10521521, PMID:16507084); AIM1, Peroxisomal fatty acid beta-oxidation multifunctional protein AIM1 (Q9ZPI6; experimental; PMID:10521521, PMID:20463021)
- Cucumis sativus (Cucumber): Glyoxysomal fatty acid beta-oxidation multifunctional protein MFP-a (Q39659; experimental; PMID:8051146)
- Escherichia coli (strain K12): fadB, Fatty acid oxidation complex subunit alpha (P21177; by sequence model); paaF, 2,3-dehydroadipyl-CoA hydratase (P76082; experimental; PMID:20660314); fadJ, Fatty acid oxidation complex subunit alpha (P77399)
- Oryza sativa subsp. japonica (Rice): MFP, Peroxisomal fatty acid beta-oxidation multifunctional protein (Q8W1L6; experimental; PMID:11706039)
- Acinetobacter baumannii (strain AB0057): fadB, Fatty acid oxidation complex subunit alpha (B7I3P1; by sequence model)
- Acinetobacter baumannii (strain AB307-0294): fadB, Fatty acid oxidation complex subunit alpha (B7H1I0; by sequence model)
- Acinetobacter baumannii (strain ACICU): fadB, Fatty acid oxidation complex subunit alpha (B2I2J9; by sequence model)
- Acinetobacter baumannii (strain AYE): fadB, Fatty acid oxidation complex subunit alpha (B0VE45; by sequence model)
- Acinetobacter baumannii (strain SDF): fadB, Fatty acid oxidation complex subunit alpha (B0VLX4; by sequence model)
- Acinetobacter baylyi (strain ATCC 33305 / BD413 / ADP1): fadB, Fatty acid oxidation complex subunit alpha (Q6FF68; by sequence model)
- Aeromonas hydrophila subsp. hydrophila (strain ATCC 7966 / DSM 30187 / BCRC 13018 / CCUG 14551 / JCM 1027 / KCTC 2358 / NCIMB 9240 / NCTC 8049): fadB, Fatty acid oxidation complex subunit alpha (A0KEL1; by sequence model)
- Aeromonas salmonicida (strain A449): fadB, Fatty acid oxidation complex subunit alpha (A4STF2; by sequence model)
- Aliivibrio fischeri (strain ATCC 700601 / ES114) (Vibrio fischeri): fadJ, Fatty acid oxidation complex subunit alpha (Q5E3U1; by sequence model); fadB, Fatty acid oxidation complex subunit alpha (Q5E8X6; by sequence model)
- Aliivibrio fischeri (strain MJ11) (Vibrio fischeri): fadB, Fatty acid oxidation complex subunit alpha (B5FEW8; by sequence model)
- Aliivibrio salmonicida (strain LFI1238) (Vibrio salmonicida (strain LFI1238)): fadB, Fatty acid oxidation complex subunit alpha (B6EGU2; by sequence model)
- Alternaria alternata (Alternaria rot fungus) (Torula alternata): ACTT3, Enoyl-CoA hydratase ACTT3 (Q589W8; by similarity); AFT3-1, Enoyl-CoA hydratase AFT3-1 (Q96VB3; curator inference; PMID:12019223); AKT3-2, Enoyl-CoA hydratase AKT3-2 (Q9P4U7; curator inference; PMID:10975654); AKT3-1, Enoyl-CoA hydratase AKT3-1 (Q9P4U9; curator inference; PMID:10975654); AFT6-1, Enoyl-CoA hydratase AFT6-1 (V5XZU7; curator inference; PMID:12019223)
- Bacillus subtilis (strain 168): fadB, Probable enoyl-CoA hydratase (P94549)
- Brassica napus (Rape): Glyoxysomal fatty acid beta-oxidation multifunctional protein MFP-a (O49809; by similarity)
- Caenorhabditis elegans: ech-6, Probable enoyl-CoA hydratase, mitochondrial (P34559)
- Cavia porcellus (Guinea pig): EHHADH, Peroxisomal bifunctional enzyme (P55100; physiological direction left-to-right; by similarity)
- Citrobacter koseri (strain ATCC BAA-895 / CDC 4225-83 / SGSC4696): fadB, Fatty acid oxidation complex subunit alpha (A8ACZ4; by sequence model); fadJ, Fatty acid oxidation complex subunit alpha (A8ADP2; by sequence model)
- Colwellia psychrerythraea (strain 34H / ATCC BAA-681) (Vibrio psychroerythus): fadB, Fatty acid oxidation complex subunit alpha (Q489W3; by sequence model)
- Cronobacter sakazakii (strain ATCC BAA-894) (Enterobacter sakazakii): fadJ, Fatty acid oxidation complex subunit alpha (A7MH81; by sequence model); fadB, Fatty acid oxidation complex subunit alpha (A7MQP0; by sequence model)
- Danio rerio (Zebrafish) (Brachydanio rerio): ehhadh, Peroxisomal bifunctional enzyme (Q6NYL3; physiological direction left-to-right; by similarity)
- Dictyostelium discoideum (Social amoeba): echs1, Probable enoyl-CoA hydratase, mitochondrial (Q1ZXF1; physiological direction right-to-left; by similarity)
- Ectopseudomonas mendocina (strain ymp) (Pseudomonas mendocina): fadB, Fatty acid oxidation complex subunit alpha (A4XSM8; by sequence model)
- Ectopseudomonas oleovorans (Pseudomonas oleovorans): fadB, Fatty acid oxidation complex subunit alpha (Q93Q12; by sequence model)
- Enterobacter cloacae: fadB, Fatty acid oxidation complex subunit alpha (Q9F0Y7; by sequence model)
- Enterobacter sp. (strain 638): fadJ, Fatty acid oxidation complex subunit alpha (A4WCW6; by sequence model); fadB, Fatty acid oxidation complex subunit alpha (A4WFX4; by sequence model)
- Escherichia coli (strain 55989 / EAEC): fadB, Fatty acid oxidation complex subunit alpha (B7L9A7; by sequence model); fadJ, Fatty acid oxidation complex subunit alpha (B7LBJ5; by sequence model)
- Escherichia coli (strain ATCC 8739 / DSM 1576 / NBRC 3972 / NCIMB 8545 / WDCM 00012 / Crooks): fadB, Fatty acid oxidation complex subunit alpha (B1IW61; by sequence model); fadJ, Fatty acid oxidation complex subunit alpha (B1IXA5; by sequence model)
- Escherichia coli (strain K12 / DH10B): fadJ, Fatty acid oxidation complex subunit alpha (B1X9L4; by sequence model); fadB, Fatty acid oxidation complex subunit alpha (B1XAK8; by sequence model)
- Escherichia coli (strain K12 / MC4100 / BW2952): fadJ, Fatty acid oxidation complex subunit alpha (C4ZVN2; by sequence model); fadB, Fatty acid oxidation complex subunit alpha (C5A020; by sequence model)
- Escherichia coli (strain SE11): fadB, Fatty acid oxidation complex subunit alpha (B6I4I6; by sequence model); fadJ, Fatty acid oxidation complex subunit alpha (B6I6Q4; by sequence model)
- Escherichia coli (strain SMS-3-5 / SECEC): fadB, Fatty acid oxidation complex subunit alpha (B1LM32; by sequence model); fadJ, Fatty acid oxidation complex subunit alpha (B1LME7; by sequence model)
- Escherichia coli (strain UTI89 / UPEC): fadB, Fatty acid oxidation complex subunit alpha (Q1R466; by sequence model); fadJ, Fatty acid oxidation complex subunit alpha (Q1R972; by sequence model)
- Escherichia coli O127:H6 (strain E2348/69 / EPEC): fadJ, Fatty acid oxidation complex subunit alpha (B7UFZ8; by sequence model); fadB, Fatty acid oxidation complex subunit alpha (B7UNH4; by sequence model)
- Escherichia coli O139:H28 (strain E24377A / ETEC): fadJ, Fatty acid oxidation complex subunit alpha (A7ZPF8; by sequence model); fadB, Fatty acid oxidation complex subunit alpha (A7ZU51; by sequence model)
- Escherichia coli O157:H7: fadB, Fatty acid oxidation complex subunit alpha (Q8X8I2; by sequence model); fadJ, Fatty acid oxidation complex subunit alpha (Q8XCP2; by sequence model)
- Escherichia coli O157:H7 (strain EC4115 / EHEC): fadJ, Fatty acid oxidation complex subunit alpha (B5YXY4; by sequence model); fadB, Fatty acid oxidation complex subunit alpha (B5YY93; by sequence model)
- Escherichia coli O17:K52:H18 (strain UMN026 / ExPEC): fadJ, Fatty acid oxidation complex subunit alpha (B7N5V2; by sequence model); fadB, Fatty acid oxidation complex subunit alpha (B7NFE7; by sequence model)
- Escherichia coli O1:K1 / APEC: fadJ, Fatty acid oxidation complex subunit alpha (A1ADI8; by sequence model)
- Escherichia coli O45:K1 (strain S88 / ExPEC): fadJ, Fatty acid oxidation complex subunit alpha (B7MGV7; by sequence model); fadB, Fatty acid oxidation complex subunit alpha (B7MHD1; by sequence model)
- Escherichia coli O6:H1 (strain CFT073 / ATCC 700928 / UPEC): fadB, Fatty acid oxidation complex subunit alpha (Q8FBI2; by sequence model); fadJ, Fatty acid oxidation complex subunit alpha (Q8FFG4; by sequence model)
- Escherichia coli O6:K15:H31 (strain 536 / UPEC): fadB, Fatty acid oxidation complex subunit alpha (Q0TAL0; by sequence model); fadJ, Fatty acid oxidation complex subunit alpha (Q0TFA6; by sequence model)
- Escherichia coli O7:K1 (strain IAI39 / ExPEC): fadJ, Fatty acid oxidation complex subunit alpha (B7NP24; by sequence model); fadB, Fatty acid oxidation complex subunit alpha (B7NV20; by sequence model)
- Escherichia coli O8 (strain IAI1): fadB, Fatty acid oxidation complex subunit alpha (B7M649; by sequence model); fadJ, Fatty acid oxidation complex subunit alpha (B7M6M2; by sequence model)
- Escherichia coli O81 (strain ED1a): fadJ, Fatty acid oxidation complex subunit alpha (B7MY16; by sequence model); fadB, Fatty acid oxidation complex subunit alpha (B7N2F2; by sequence model)
- Escherichia coli O9:H4 (strain HS): fadJ, Fatty acid oxidation complex subunit alpha (A8A2L0; by sequence model); fadB, Fatty acid oxidation complex subunit alpha (A8A6V1; by sequence model)
- Escherichia fergusonii (strain ATCC 35469 / DSM 13698 / CCUG 18766 / IAM 14443 / JCM 21226 / LMG 7866 / NBRC 102419 / NCTC 12128 / CDC 0568-73): fadJ, Fatty acid oxidation complex subunit alpha (B7LLD0; by sequence model); fadB, Fatty acid oxidation complex subunit alpha (B7LTY9; by sequence model)
- Homo sapiens (Human): EHHADH, Peroxisomal bifunctional enzyme (Q08426; physiological direction left-to-right; by similarity)
- Idiomarina loihiensis (strain ATCC BAA-735 / DSM 15497 / L2-TR): fadB, Fatty acid oxidation complex subunit alpha (Q5QXH7; by sequence model); fadJ, Fatty acid oxidation complex subunit alpha (Q5QXM1; by sequence model)
- Klebsiella pneumoniae subsp. pneumoniae (strain ATCC 700721 / MGH 78578): fadJ, Fatty acid oxidation complex subunit alpha (A6TC19; by sequence model); fadB, Fatty acid oxidation complex subunit alpha (A6TGM4; by sequence model)
- Klebsiella variicola (strain 342) (Klebsiella pneumoniae): fadJ, Fatty acid oxidation complex subunit alpha (B5XVW2; by sequence model); fadB, Fatty acid oxidation complex subunit alpha (B5XYH0; by sequence model)
- Mus musculus (Mouse): Ehhadh, Peroxisomal bifunctional enzyme (Q9DBM2; physiological direction left-to-right; by similarity)
- Mycobacterium avium (strain 104): echA17, Probable enoyl-CoA hydratase echA17 (A0QJH8)
- Mycobacterium bovis (strain ATCC BAA-935 / AF2122/97): echA6, Probable enoyl-CoA hydratase echA6 (P64015); echA8, Probable enoyl-CoA hydratase echA8 (P64017); echA14, Probable enoyl-CoA hydratase echA14 (P64019); echA17, Probable enoyl-CoA hydratase EchA17 (Q7TXE1); echA12, Probable enoyl-CoA hydratase echA12 (Q7U004)
- Mycobacterium bovis (strain BCG / Pasteur 1173P2): echA17, Probable enoyl-CoA hydratase EchA17 (A1KN36)
- Mycobacterium leprae (strain TN): echA8, Probable enoyl-CoA hydratase echA8 (O07137); echA12, Probable enoyl-CoA hydratase echA12 (P53526); echA6, Probable enoyl-CoA hydratase echA6 (Q50130)
- Mycobacterium tuberculosis (strain ATCC 25177 / H37Ra): echA17, Probable enoyl-CoA hydratase EchA17 (A5U753)
- Mycobacterium tuberculosis (strain ATCC 25618 / H37Rv): echA17, Probable enoyl-CoA hydratase EchA17 (P9WNN3); echA14, Probable enoyl-CoA hydratase EchA14 (P9WNN5); echA12, Probable enoyl-CoA hydratase EchA12 (P9WNN7); echA8, Probable enoyl-CoA hydratase EchA8 (P9WNN9); echA6, Probable enoyl-CoA hydratase EchA6 (P9WNP1)
- Mycobacterium tuberculosis (strain CDC 1551 / Oshkosh): echA17, Probable enoyl-CoA hydratase EchA17 (P9WNN2); echA14, Probable enoyl-CoA hydratase echA14 (P9WNN4); echA12, Probable enoyl-CoA hydratase echA12 (P9WNN6); echA8, Probable enoyl-CoA hydratase echA8 (P9WNN8); echA6, Probable enoyl-CoA hydratase echA6 (P9WNP0)
- Mycolicibacterium paratuberculosis (strain ATCC BAA-968 / K-10) (Mycobacterium paratuberculosis): echA17, Probable enoyl-CoA hydratase echA17 (Q73VC7)
- Mycosarcoma maydis (Corn smut fungus) (Ustilago maydis): fer4, Enoyl-CoA isomerase/hydratase fer4 (Q4PEN0; curator inference; PMID:17138696)
- Pectobacterium atrosepticum (strain SCRI 1043 / ATCC BAA-672) (Erwinia carotovora subsp. atroseptica): fadJ, Fatty acid oxidation complex subunit alpha (Q6D2L7; by sequence model); fadB, Fatty acid oxidation complex subunit alpha (Q6DAP5; by sequence model)
- Pectobacterium carotovorum subsp. carotovorum (strain PC1): fadJ, Fatty acid oxidation complex subunit alpha (C6DAL7; by sequence model)
- Photobacterium profundum (strain SS9): fadJ, Fatty acid oxidation complex subunit alpha (Q6LTK3; by sequence model); fadB, Fatty acid oxidation complex subunit alpha (Q6LW06; by sequence model)
- Photorhabdus laumondii subsp. laumondii (strain DSM 15139 / CIP 105565 / TT01) (Photorhabdus luminescens subsp. laumondii): fadB, Fatty acid oxidation complex subunit alpha (Q7MZ92; by sequence model); fadJ, Fatty acid oxidation complex subunit alpha (Q7N288; by sequence model)
- Pongo abelii (Sumatran orangutan) (Pongo pygmaeus abelii): EHHADH, Peroxisomal bifunctional enzyme (Q5R5M8; physiological direction left-to-right; by similarity)
- Pseudomonas aeruginosa (strain ATCC 15692 / DSM 22644 / CIP 104116 / JCM 14847 / LMG 12228 / 1C / PRS 101 / PAO1): fadB, Fatty acid oxidation complex subunit alpha (Q9HZJ2; by sequence model)
- Pseudomonas aeruginosa (strain LESB58): fadB, Fatty acid oxidation complex subunit alpha (B7UYR6; by sequence model)
- Pseudomonas aeruginosa (strain UCBPP-PA14): fadB, Fatty acid oxidation complex subunit alpha (Q02PH8; by sequence model)
- Pseudomonas entomophila (strain DSM 28517 / CCUG 61470 / CECT 7985 / L48): fadB, Fatty acid oxidation complex subunit alpha (Q1I7D4; by sequence model)
- Pseudomonas fluorescens (strain ATCC BAA-477 / NRRL B-23932 / Pf-5): fadB, Fatty acid oxidation complex subunit alpha (Q4KFC4; by sequence model)
- Pseudomonas fluorescens (strain Pf0-1): fadB, Fatty acid oxidation complex subunit alpha (Q3K9D8; by sequence model)
- Pseudomonas fluorescens (strain SBW25): fadB, Fatty acid oxidation complex subunit alpha (C3K613; by sequence model)
- Pseudomonas fragi: fadB, Fatty acid oxidation complex subunit alpha (P28793; by sequence model)
- Pseudomonas paraeruginosa (strain DSM 24068 / PA7) (Pseudomonas aeruginosa (strain PA7)): fadB, Fatty acid oxidation complex subunit alpha (A6V382; by sequence model)
- Pseudomonas putida (Arthrobacter siderocapsulatus): fadB, Fatty acid oxidation complex subunit alpha (Q9AHY3; by sequence model)
- Pseudomonas putida (strain ATCC 47054 / DSM 6125 / CFBP 8728 / NCIMB 11950 / KT2440): fadB, Fatty acid oxidation complex subunit alpha (Q88L02; by sequence model)
- Pseudomonas putida (strain ATCC 700007 / DSM 6899 / JCM 31910 / BCRC 17059 / LMG 24140 / F1): fadB, Fatty acid oxidation complex subunit alpha (A5W6H0; by sequence model)
- Pseudomonas putida (strain GB-1): fadB, Fatty acid oxidation complex subunit alpha (B0KH74; by sequence model)
- Pseudomonas putida (strain W619): fadB, Fatty acid oxidation complex subunit alpha (B1J5A5; by sequence model)
- Pseudomonas savastanoi pv. phaseolicola (strain 1448A / Race 6) (Pseudomonas syringae pv. phaseolicola (strain 1448A / Race 6)): fadB, Fatty acid oxidation complex subunit alpha (Q48GW3; by sequence model)
- Pseudomonas syringae pv. syringae (strain B728a): fadB, Fatty acid oxidation complex subunit alpha (Q4ZRA0; by sequence model)
- Pseudomonas syringae pv. tomato (strain ATCC BAA-871 / DC3000): fadB, Fatty acid oxidation complex subunit alpha (Q87ZB2; by sequence model)
- Psychrobacter arcticus (strain DSM 17307 / VKM B-2377 / 273-4): fadB, Fatty acid oxidation complex subunit alpha (Q4FQC6; by sequence model)
- Psychrobacter cryohalolentis (strain ATCC BAA-1226 / DSM 17306 / VKM B-2378 / K5): fadB, Fatty acid oxidation complex subunit alpha (Q1Q8J9; by sequence model)
- Psychrobacter sp. (strain PRwf-1): fadB, Fatty acid oxidation complex subunit alpha (A5WH99; by sequence model)
- Rattus norvegicus (Rat): Ehhadh, Peroxisomal bifunctional enzyme (P07896; physiological direction left-to-right; curator inference; PMID:2303409)
- Rhizobium meliloti (strain 1021) (Ensifer meliloti) (Sinorhizobium meliloti): fadB1, Probable enoyl-CoA hydratase (Q52995)
- Rhodobacter capsulatus (strain ATCC BAA-309 / NBRC 16581 / SB1003): fadB1, Probable enoyl-CoA hydratase (P24162)
- Rickettsia felis (strain ATCC VR-1525 / URRWXCal2) (Rickettsia azadi): RF_0890, Putative fatty acid oxidation complex trifunctional enzyme (Q4UL32)
- Rickettsia prowazekii (strain Madrid E): RP560, Putative fatty acid oxidation complex trifunctional enzyme (Q9ZCZ1)
- Rickettsia typhi (strain ATCC VR-144 / Wilmington): RT0547, Putative fatty acid oxidation complex trifunctional enzyme (Q68WH7)
- Salmonella agona (strain SL483): fadJ, Fatty acid oxidation complex subunit alpha (B5EZR9; by sequence model); fadB, Fatty acid oxidation complex subunit alpha (B5EZW0; by sequence model)
- Salmonella choleraesuis (strain SC-B67): fadB, Fatty acid oxidation complex subunit alpha (Q57HM6; by sequence model); fadJ, Fatty acid oxidation complex subunit alpha (Q57LW6; by sequence model)
- Salmonella dublin (strain CT_02021853): fadJ, Fatty acid oxidation complex subunit alpha (B5FPN1; by sequence model)
- Salmonella enteritidis PT4 (strain P125109): fadB, Fatty acid oxidation complex subunit alpha (B5QW85; by sequence model); fadJ, Fatty acid oxidation complex subunit alpha (B5R3R9; by sequence model)
- Salmonella gallinarum (strain 287/91 / NCTC 13346): fadJ, Fatty acid oxidation complex subunit alpha (B5RCL3; by sequence model); fadB, Fatty acid oxidation complex subunit alpha (B5RFL6; by sequence model)
- Salmonella heidelberg (strain SL476): fadJ, Fatty acid oxidation complex subunit alpha (B4TCA8; by sequence model)
- Salmonella newport (strain SL254): fadB, Fatty acid oxidation complex subunit alpha (B4SZ85; by sequence model); fadJ, Fatty acid oxidation complex subunit alpha (B4SZR0; by sequence model)
- Salmonella paratyphi A (strain AKU_12601): fadJ, Fatty acid oxidation complex subunit alpha (B5BBA1; by sequence model); fadB, Fatty acid oxidation complex subunit alpha (B5BIZ0; by sequence model)
- Salmonella paratyphi A (strain ATCC 9150 / SARB42): fadJ, Fatty acid oxidation complex subunit alpha (Q5PCX6; by sequence model); fadB, Fatty acid oxidation complex subunit alpha (Q5PKQ2; by sequence model)
- Salmonella paratyphi B (strain ATCC BAA-1250 / SPB7): fadB, Fatty acid oxidation complex subunit alpha (A9MYB0; by sequence model); fadJ, Fatty acid oxidation complex subunit alpha (A9N453; by sequence model)
- Salmonella schwarzengrund (strain CVM19633): fadB, Fatty acid oxidation complex subunit alpha (B4TNZ1; by sequence model); fadJ, Fatty acid oxidation complex subunit alpha (B4TQC2; by sequence model)
- Salmonella typhi: fadB, Fatty acid oxidation complex subunit alpha (Q8Z3C6; by sequence model); fadJ, Fatty acid oxidation complex subunit alpha (Q8Z4Z0; by sequence model)
- Salmonella typhimurium (strain LT2 / SGSC1412 / ATCC 700720): fadJ, Fatty acid oxidation complex subunit alpha (Q8ZNA7; by sequence model); fadB, Fatty acid oxidation complex subunit alpha (Q9L6L5; by sequence model)
- Serratia proteamaculans (strain 568): fadB, Fatty acid oxidation complex subunit alpha (A8G8D1; by sequence model); fadJ, Fatty acid oxidation complex subunit alpha (A8GH86; by sequence model)
- Shewanella amazonensis (strain ATCC BAA-1098 / SB2B): fadB, Fatty acid oxidation complex subunit alpha (A1S1I8; by sequence model); fadJ, Fatty acid oxidation complex subunit alpha (A1S7L6; by sequence model)
- Shewanella baltica (strain OS155 / ATCC BAA-1091): fadB, Fatty acid oxidation complex subunit alpha (A3CYJ4; by sequence model); fadJ, Fatty acid oxidation complex subunit alpha (A3D684; by sequence model)
- Shewanella baltica (strain OS185): fadB, Fatty acid oxidation complex subunit alpha (A6WHA0; by sequence model); fadJ, Fatty acid oxidation complex subunit alpha (A6WQ25; by sequence model)
- Shewanella baltica (strain OS195): fadB, Fatty acid oxidation complex subunit alpha (A9KU91; by sequence model)
- Shewanella baltica (strain OS223): fadB, Fatty acid oxidation complex subunit alpha (B8E3R3; by sequence model)
- Shewanella frigidimarina (strain NCIMB 400): fadJ, Fatty acid oxidation complex subunit alpha (Q07ZP8; by sequence model); fadB, Fatty acid oxidation complex subunit alpha (Q08A39; by sequence model)
- Shewanella halifaxensis (strain HAW-EB4): fadJ, Fatty acid oxidation complex subunit alpha (B0TL21; by sequence model); fadB, Fatty acid oxidation complex subunit alpha (B0TLB9; by sequence model)
- Shewanella loihica (strain ATCC BAA-1088 / PV-4): fadB, Fatty acid oxidation complex subunit alpha (A3Q8U4; by sequence model); fadJ, Fatty acid oxidation complex subunit alpha (A3QFP3; by sequence model)
- Shewanella oneidensis (strain ATCC 700550 / JCM 31522 / CIP 106686 / LMG 19005 / NCIMB 14063 / MR-1): fadJ, Fatty acid oxidation complex subunit alpha (Q8ECP7; by sequence model); fadB, Fatty acid oxidation complex subunit alpha (Q8EKR9; by sequence model)
- Shewanella pealeana (strain ATCC 700345 / ANG-SQ1): fadB, Fatty acid oxidation complex subunit alpha (A8GYG0; by sequence model)
- Shewanella piezotolerans (strain WP3 / JCM 13877): fadB, Fatty acid oxidation complex subunit alpha (B8CH91; by sequence model)
- Shewanella putrefaciens (strain CN-32 / ATCC BAA-453): fadB, Fatty acid oxidation complex subunit alpha (A4Y1B6; by sequence model); fadJ, Fatty acid oxidation complex subunit alpha (A4Y897; by sequence model)
- Shewanella sediminis (strain HAW-EB3): fadB, Fatty acid oxidation complex subunit alpha (A8FP63; by sequence model)
- Shewanella sp. (strain ANA-3): fadB, Fatty acid oxidation complex subunit alpha (A0KR50; by sequence model); fadJ, Fatty acid oxidation complex subunit alpha (A0KV76; by sequence model)
- Shewanella sp. (strain MR-4): fadJ, Fatty acid oxidation complex subunit alpha (Q0HKD1; by sequence model); fadB, Fatty acid oxidation complex subunit alpha (Q0HPB7; by sequence model)
- Shewanella sp. (strain MR-7): fadJ, Fatty acid oxidation complex subunit alpha (Q0HWN3; by sequence model); fadB, Fatty acid oxidation complex subunit alpha (Q0I0T3; by sequence model)
- Shewanella sp. (strain W3-18-1): fadB, Fatty acid oxidation complex subunit alpha (A1RDW6; by sequence model); fadJ, Fatty acid oxidation complex subunit alpha (A1RI92; by sequence model)
- Shewanella woodyi (strain ATCC 51908 / MS32): fadB, Fatty acid oxidation complex subunit alpha (B1KCZ3; by sequence model)
- Shigella boydii serotype 18 (strain CDC 3083-94 / BS512): fadB, Fatty acid oxidation complex subunit alpha (B2TVJ5; by sequence model); fadJ, Fatty acid oxidation complex subunit alpha (B2TWV4; by sequence model)
- Shigella boydii serotype 4 (strain Sb227): fadJ, Fatty acid oxidation complex subunit alpha (Q31YB7; by sequence model)
- Shigella dysenteriae serotype 1 (strain Sd197): fadB, Fatty acid oxidation complex subunit alpha (Q32A21; by sequence model); fadJ, Fatty acid oxidation complex subunit alpha (Q32DJ4; by sequence model)
- Shigella flexneri: fadB, Fatty acid oxidation complex subunit alpha (Q83PG1; by sequence model); fadJ, Fatty acid oxidation complex subunit alpha (Q83QQ0; by sequence model)
- Shigella flexneri serotype 5b (strain 8401): fadB, Fatty acid oxidation complex subunit alpha (Q0SZ36; by sequence model); fadJ, Fatty acid oxidation complex subunit alpha (Q0T2E6; by sequence model)
- Shigella sonnei (strain Ss046): fadB, Fatty acid oxidation complex subunit alpha (Q3YVC1; by sequence model); fadJ, Fatty acid oxidation complex subunit alpha (Q3YZM2; by sequence model)
- Stutzerimonas stutzeri (strain A1501) (Pseudomonas stutzeri): fadB, Fatty acid oxidation complex subunit alpha (A4VKA3; by sequence model)
- Vibrio atlanticus (strain LGP32) (Vibrio splendidus (strain Mel32)): fadB, Fatty acid oxidation complex subunit alpha (B7VGL4; by sequence model)
- Vibrio campbellii (strain ATCC BAA-1116): fadJ, Fatty acid oxidation complex subunit alpha (A7MS61; by sequence model); fadB, Fatty acid oxidation complex subunit alpha (A7N1D2; by sequence model)
- Vibrio cholerae serotype O1 (strain ATCC 39315 / El Tor Inaba N16961): fadB, Fatty acid oxidation complex subunit alpha (Q9KNI1; by sequence model); fadJ, Fatty acid oxidation complex subunit alpha (Q9KT58; by sequence model)
- Vibrio cholerae serotype O1 (strain ATCC 39541 / Classical Ogawa 395 / O395): fadJ, Fatty acid oxidation complex subunit alpha (A5F2P2; by sequence model); fadB, Fatty acid oxidation complex subunit alpha (A5F465; by sequence model)
- Vibrio cholerae serotype O1 (strain M66-2): fadB, Fatty acid oxidation complex subunit alpha (C3LSI3; by sequence model)
- Vibrio parahaemolyticus serotype O3:K6 (strain RIMD 2210633): fadJ, Fatty acid oxidation complex subunit alpha (Q87MM3; by sequence model); fadB, Fatty acid oxidation complex subunit alpha (Q87TN9; by sequence model)
- Vibrio vulnificus (strain CMCP6): fadJ, Fatty acid oxidation complex subunit alpha (Q8DB47; by sequence model); fadB, Fatty acid oxidation complex subunit alpha (Q8DDK6; by sequence model)
- Vibrio vulnificus (strain YJ016): fadJ, Fatty acid oxidation complex subunit alpha (Q7MIS5; by sequence model); fadB, Fatty acid oxidation complex subunit alpha (Q7MQH9; by sequence model)
- Yersinia enterocolitica serotype O:8 / biotype 1B (strain NCTC 13174 / 8081): fadB, Fatty acid oxidation complex subunit alpha (A1JIG4; by sequence model); fadJ, Fatty acid oxidation complex subunit alpha (A1JK30; by sequence model)
- Yersinia pestis: fadB, Fatty acid oxidation complex subunit alpha (Q8ZAN0; by sequence model); fadJ, Fatty acid oxidation complex subunit alpha (Q8ZD45; by sequence model)
- Yersinia pestis (strain Pestoides F): fadJ, Fatty acid oxidation complex subunit alpha (A4TM82; by sequence model); fadB, Fatty acid oxidation complex subunit alpha (A4TR27; by sequence model)
- Yersinia pestis bv. Antiqua (strain Angola): fadB, Fatty acid oxidation complex subunit alpha (A9R754; by sequence model)
- Yersinia pestis bv. Antiqua (strain Antiqua): fadB, Fatty acid oxidation complex subunit alpha (Q1C2C4; by sequence model); fadJ, Fatty acid oxidation complex subunit alpha (Q1C660; by sequence model)
- Yersinia pestis bv. Antiqua (strain Nepal516): fadJ, Fatty acid oxidation complex subunit alpha (Q1CHK2; by sequence model); fadB, Fatty acid oxidation complex subunit alpha (Q1CN99; by sequence model)
- Yersinia pseudotuberculosis serotype I (strain IP32953): fadJ, Fatty acid oxidation complex subunit alpha (Q668V1; by sequence model); fadB, Fatty acid oxidation complex subunit alpha (Q66FR8; by sequence model)
- Yersinia pseudotuberculosis serotype IB (strain PB1/+): fadB, Fatty acid oxidation complex subunit alpha (B2K0Z6; by sequence model)
- Yersinia pseudotuberculosis serotype O:1b (strain IP 31758): fadB, Fatty acid oxidation complex subunit alpha (A7FDF2; by sequence model); fadJ, Fatty acid oxidation complex subunit alpha (A7FGK1; by sequence model)
- Yersinia pseudotuberculosis serotype O:3 (strain YPIII): fadB, Fatty acid oxidation complex subunit alpha (B1JP63; by sequence model)
- Zymoseptoria tritici (strain CBS 115943 / IPO323) (Speckled leaf blotch fungus) (Septoria tritici): MYCGRDRAFT_76805, Enoyl-CoA isomerase/hydratase MYCGRDRAFT_76805 (F9XMX6; physiological direction left-to-right; by similarity)

Literature: PMID:8051146, PMID:26251176, PMID:11706039, PMID:16963641
